Polyynes
Homo sapiens, Comparative Toxicogenomics Database, MeSH D053279

Polyynes results in decreased activity of protein:
- ABCB1 (PMID 18425719)
